Pathway figure: Effect of Pb on the signaling pathway TLR4-MyD88-NFKB and the production of pro-inflammatory cytokines in microglial cells
Paper: Effect of Lead (Pb) on Inflammatory Processes in the Brain. Karina Chibowska, et al. Int J Mol Sci. 2016 Dec;17(12):2140. PMC5187940, Figure 3
Text mining of the figure suggests these Homo sapiens genes: MYD88, IRAK4, TRAF6, JUN, ATF2

Caption: The effect of Pb on the signaling pathway TLR4-MyD88-NF-κB and the production of pro-inflammatory cytokines in microglial cells. LPS: lipopolysaccaride; MD-2: myeloid differentiation 2; TLR-4: toll like receptor 4; MyD88: myeloid differentiation primary response gene 88; IRAK: IL-1R-associated kinase; TRAF6: TNF receptor-associated factor-6; TAB: TAK1 binding proteins; ATF2: activating transcription factor; IKK: IκB kinase, TAK1: kinase transforming growth factor-β-activated kinase 1; MAP kinases: mitogen-activated protein kinases []. Microglial cells can initiate an innate immune response by TLRs located on their surface. Upon the stimulation of toll like receptor 4 (TLR-4), myeloid differentiation primary response gene 88 (MyD88) binds to the cytoplasmatic domain of TLR-4. This is followed by the activation of IL-1R-associated kinase (IRAK-4), which results in the phosphorylation of IRAK-1. Activated IRAK-1 binds to TNF receptor-associated factor-6 (TRAF6 factor), thus allowing the activation of the TAK1/TAB complex kinase transforming growth factor-β-activated kinase 1/ TAK1 binding proteins. The activated TAK1/TAB complex activates IκB kinase (IKK) and mitogen-activated protein kinases (MAP kinases). The activated IKK kinase leads to the phosphorylation and degradation of IκB in the proteasome, and thereby the release of NF-κB from the NF-IKB-κB complex. The above-mentioned process enables the translocation of NF-κB to the nucleus, where the expression of genes encoding pro-inflammatory cytokines is induced.
